Gene list: JAMET_CWGS_5OR11D_UP
Species: Arabidopsis thaliana
Database: PlantGSEA
Description: Up- regulated Cell Wall Genes (CWGs) with high levels of transcripts in either 5- or 11-day-old hypocotyls (File 2 PubmedID:19878582)

Background Plant growth is a complex process involving cell division and elongation. Arabidopsis thaliana hypocotyls undergo a 100-fold length increase mainly by cell elongation. Cell enlargement implicates significant changes in the composition and structure of the cell wall. In order to understand cell wall biogenesis during cell elongation, mRNA profiling was made on half- (active elongation) and fully-grown (after growth arrest) etiolated hypocotyls.Results Transcriptomic analysis was focused on two sets of genes. The first set of 856 genes named cell wall genes (CWGs) included genes known to be involved in cell wall biogenesis. A significant proportion of them has detecTable levels of transcripts (55.5%), suggesting that these processes are important throughout hypocotyl elongation and after growth arrest. Genes encoding proteins involved in substrate generation or in synthesis of polysaccharides, and extracellular proteins were found to have high transcript levels. A second set of 2927 genes labeled secretory pathway genes (SPGs) was studied to search for new genes encoding secreted proteins possibly involved in wall expansion. Based on transcript level, 433 genes were selected. Genes not known to be involved in cell elongation were found to have high levels of transcripts. Encoded proteins were proteases, protease inhibitors, proteins with interacting domains, and proteins involved in lipid metabolism. In addition, 125 of them encoded proteins with yet unknown function. Finally, comparison with results of a cell wall proteomic study on the same material revealed that 48 out of the 137 identified proteins were products of the genes having high or moderate level of transcripts. About 15% of the genes encoding proteins identified by proteomics showed levels of transcripts below background.Conclusion Members of known multigenic families involved in cell wall biogenesis, and new genes that might participate in cell elongation were identified. Significant differences were shown in the expression of such genes in half- and fully-grown hypocotyls. No clear correlation was found between the abundance of transcripts (transcriptomic Data) and the presence of the proteins (proteomic Data) demonstrating (i) the importance of post-transcriptional events for the regulation of genes during cell elongation and (ii) that transcriptomic and proteomic Data are complementary
Authors: Liming Lai and Xijin Ge
Collection: Literature

Genes (18):
- AGP12 (arabinogalactan protein 12)
- AGP15 (arabinogalactan protein 15)
- AGP20 (arabinogalactan protein 20)
- AGP22 (arabinogalactan protein 22)
- AGP4 (arabinogalactan protein 4)
- AGP9 (arabinogalactan protein 9)
- AT1G67750 (Pectate lyase family protein)
- AT1G69460 (emp24/gp25L/p24 family/GOLD family protein)
- AT3G24480 (Leucine-rich repeat (LRR) family protein)
- AT4G24780 (Pectin lyase-like superfamily protein)
- AT5G18900 (2-oxoglutarate (2OG) and Fe(II)-dependent oxygenase superfamily protein)
- AT5G58090 (O-Glycosyl hydrolases family 17 protein)
- ENODL17 (early nodulin-like protein 17)
- ENODL18 (early nodulin-like protein 18)
- ENODL19 (early nodulin-like protein 19)
- EXPA1 (expansin A1)
- EXPB3 (expansin B3)
- XTH24 (xyloglucan endotransglucosylase/hydrolase 24)
